L-methionine biosynthesis via de novo pathway in Escherichia coli O127:H6 (strain E2348/69 / EPEC)

Class: Amino-acid biosynthesis

Sub-pathway: O-succinyl-L-homoserine from L-homoserine
Step 1 of 1: Homoserine O-succinyltransferase, gene metAS (E2348C_4316), UniProt B7UPG4, EC 2.3.1.46
  L-homoserine + succinyl-CoA = O-succinyl-L-homoserine + CoA [RHEA:22008]
  Location: Cytoplasm
  Evidence for the pathway: by sequence model
